Madcam1
Organism: Mus musculus
Protein name: Mucosal addressin cell adhesion molecule 1

Ligands in cell-cell communication lists:
Sell (L-selectin): listed by CellChatDB v2, NicheNet v1; SELL signalling; cell-cell contact; KEGG: mmu04514
Cd44 (CD44 antigen): listed by Baccin 2020; most lists have ligand and receptor the other way round; membrane ligand; curators' verdict: not expressed
Itga4 (Integrin alpha-4): listed by NicheNet v1; most lists have ligand and receptor the other way round; predicted
Itga4+Itgb1: listed by Baccin 2020; membrane ligand; curators' verdict: correct; PMID 16988024
Itga4+Itgb7: listed by Baccin 2020; membrane ligand; curators' verdict: correct; PMID 16988024
Itgb7 (Integrin beta-7): listed by NicheNet v1; most lists have ligand and receptor the other way round; predicted